Reaction: NADH (MNXM10) + H(+) (MNXM1) + 3-Oxosteroid (MNXM734940) = 3alpha-Hydroxysteroid (MNXM734976) + NAD(+) (MNXM8)
Mass and charge balanced.

The same reaction in each source database:
- KEGG: 3alpha-Hydroxysteroid + NAD+ <=> 3-Oxosteroid + NADH + H+
- ModelSEED: NAD + 3alpha-Hydroxysteroid = NADH + H+ + 3-Oxosteroid

Names: 3alpha-hydroxysteroid:NAD+ 3-oxidoreductase; 3alpha-hydroxysteroid dehydrogenase (Re-specific); 3alpha-hydroxysteroid 3-dehydrogenase; 3alpha-hydroxysteroid 3-dehydrogenase (Si-specific)
EC numbers: 1.1.1.213 (3alpha-hydroxysteroid dehydrogenase (Re-specific)); 1.1.1.357 (3alpha-hydroxysteroid 3-dehydrogenase); 1.1.1.50 (3alpha-hydroxysteroid 3-dehydrogenase (Si-specific))
Source identifiers: KEGG R10422, ModelSEED rxn40224
MetaNetX MNXR113764
